Organism: Nitrosococcus oceani (strain ATCC 19707 / BCRC 17464 / JCM 30415 / NCIMB 11848 / C-107)

Member: Anhydro-N-acetylmuramic acid kinase, gene anmK (Noc_0909), UniProt Q3JCM5, EC 2.7.1.170
  1,6-anhydro-N-acetyl-beta-muramate + ATP + H2O = N-acetyl-D-muramate 6-phosphate + ADP + H(+) [RHEA:24952]
  Evidence for the pathway: by sequence model

Pathway: 1,6-anhydro-N-acetylmuramate degradation (amino-sugar metabolism) in Nitrosococcus oceani (strain ATCC 19707 / BCRC 17464 / JCM 30415 / NCIMB 11848 / C-107).
